Pathway figure: Intercellular fibrin networks prevent erythrocyte leakage
Paper: Endothelial damage and a thin intercellular fibrin network promote haemorrhage in acute promyelocytic leukaemia. Chunxu Wang, et al. EBioMedicine. 2020 Oct;60:102992. PMC7501057, F7
Possible Homo sapiens genes, matched automatically to the figure's text: ICAM1, VCAM1, PLG, REST

Caption: Intercellular fibrin networks prevent erythrocyte leakage. VEGF, inflammatory cytokines, and APL blasts interact with ECs. Cellular factors activate ROCK signaling, whereas APL cells adhere to the adherence receptors ICAM-1 and VCAM-1 and trigger the MLCK pathway, resulting in stress fiber formation, EC retraction, and junction protein dissociation. The gaps among dissociated junctions are large enough to permit RBC transmigration. PS exposure on the activated ECs provides a catalytic surface for FV and FVIII, resulting in coagulation pathway activation and fibrin formation among the openings. Intercellular fibrin works to repair the integrity of the endothelium. Plasmin activated through the overexpression of t-PA from APL blasts acts to weaken the fibrin network, allowing RBCs to leak into the extravascular space.
